Reaction: Phosphatidate (MNXM1107826) + 6-(alpha-D-glucosaminyl)-1D-myo-inositol (MNXM4408) = G00144 (MNXM7902) + H2O (WATER)
Not balanced or not checked.
Compounds:
- Phosphatidate (MNXM1107826; keggC:C00416), C5H7O8P*2, charge 0, SMILES [*]C(=O)OCC(COP(=O)(O)O)OC([*])=O
- 6-(alpha-D-glucosaminyl)-1D-myo-inositol (MNXM4408; chebi:58700), C12H24NO10, charge 1, SMILES [NH3+][C@H]1[C@@H](O[C@H]2[C@H](O)[C@H](O)[C@H](O)[C@@H](O)[C@@H]2O)O[C@H](CO)[C@@H](O)[C@@H]1O
- G00144 (MNXM7902; keggG:G00144)
- H2O (WATER; mnx:WATER), H2O, charge 0, SMILES [H]O[H]

The same reaction in each source database:
- KEGG: G00144 + H2O <=> 6-(alpha-D-glucosaminyl)-1D-myo-inositol + Phosphatidate

Names: glycoprotein-phosphatidylinositol phosphatidohydrolase; glycosylphosphatidylinositol phospholipase D
EC numbers: 3.1.4.50 (glycosylphosphatidylinositol phospholipase D)
Source identifiers: KEGG R06623
MetaNetX MNXR110401
